Organism: Rattus norvegicus
Source: PhosphoSitePlus kinase-substrate dataset
Notation: residue and position, then seven residues on each side, with modifiable residues in lower case

Substrates (1):
- Cfl1 (cofilin 1): S3 _____MAsGVAVsDG (in vitro, human kinase)

Kinase: Ilk (integrin-linked kinase)
